NDUFA2: pathway-derived functional interactions
Reactome functional interaction network. Organism: Homo sapiens.

NDUFA2 is acted on by [activation] COQ10A, COQ10B, DMAC1, DMAC2, LYRM2, NDUFAF8, PYURF.
NDUFA2 is functionally linked, without direction, to [same complex, shared input] ACAD9, COA1, ECSIT, LONP1, MT-ND1, MT-ND2, MT-ND3, MT-ND4, MT-ND5, MT-ND6, NDUFA12, NDUFA9, NDUFAF1, NDUFAF2, NDUFAF3, NDUFAF4, NDUFAF5, NDUFAF6, NDUFAF7, NDUFB6, NDUFS1, NDUFS2, NDUFS3, NDUFS4, NDUFS5, NDUFS6, NDUFS7, NDUFS8, NDUFV1, NDUFV2, NDUFV3, TIMMDC1, TMEM126B, TMEM186.
NDUFA2 is functionally linked, without direction, to [same complex] NDUFA1, NDUFA10, NDUFA11, NDUFA13, NDUFA3, NDUFA5, NDUFA6, NDUFA7, NDUFA8, NDUFAB1, NDUFB1, NDUFB10, NDUFB11, NDUFB2, NDUFB3, NDUFB4, NDUFB5, NDUFB7, NDUFB8, NDUFB9, NDUFC1, NDUFC2.